Text mining of the figure suggests these Homo sapiens genes: CNKSR2, ITCH, WBP2, SMURF1, WWP1, AMOT, SMURF2, LRP6, LRP5

Caption: E3 ligases regulate breast cancer cell proliferation. In breast cancer, both, WWP1 and SMURF1 stabilize ER and enhances its activation. WWP1 can also ubiquitinate and degrade LATS1 and liberates YAP/TAZ transcriptional activities. In contrast to this WWP1 can also target the pro-proliferative factor KLF5 and inhibit cell growth. This WWP1 activity can be inhibited by YAP and TAZ. SMURF2 supports cell proliferation by activating the PI3K-A-AKT-FoxO3 pathway. ITCH with angiomotin lead to YAP degradation and inhibits YAP proliferative activities. Wnt signaling inhibits WBP2 degradation by ITCH, and increases its transcription transactivation function. All these are mechanisms that activate cell cycle and transcription of pro-proliferative genes.
Paper: WW-Domain Containing Protein Roles in Breast Tumorigenesis. Abrar Jamous, et al. Front Oncol. 2018;8:580. PMC6300493, F6
Pathway figure: E3 ligases regulate breast cancer cell proliferation
